Organism: Rhizobium meliloti (strain 1021) (Ensifer meliloti) (Sinorhizobium meliloti)

Sub-pathway: acetyl phosphate and sulfite from taurine
Step 2 of 2: Probable sulfoacetaldehyde acetyltransferase, gene xsc (RB0970), UniProt Q92UW6, EC 2.3.3.15
  acetyl phosphate + sulfite + H(+) = sulfoacetaldehyde + phosphate [RHEA:24204]
  Cofactors: Mg(2+), thiamine diphosphate
  Location: Cytoplasm

Pathway: taurine degradation via aerobic pathway (organosulfur degradation) in Rhizobium meliloti (strain 1021) (Ensifer meliloti) (Sinorhizobium meliloti).
